REEP1 (Homo sapiens): relations recorded in PhosphoSitePlus

REEP1 has its phosphorylation controlled by PRKAA2 [PMID 19690332, 21712546, 22617229, 22673903, 23186163, 24349301 and 6 more].